Pathway: FMN biosynthesis
Organism: Chaetomium globosum (strain ATCC 6205 / CBS 148.51 / DSM 1962 / NBRC 6347 / NRRL 1970) (Soil fungus)

Class: Cofactor biosynthesis

Sub-pathway: FMN from riboflavin (ATP route)
Step 1 of 1: Riboflavin kinase, gene FMN1, UniProt P0C5D9, EC 2.7.1.26
  riboflavin + ATP = FMN + ADP + H(+) [RHEA:14357]
  Cofactors: Zn(2+), Mg(2+)
